Pathway: tricarboxylic acid cycle
Organism: Wolbachia sp. subsp. Drosophila simulans (strain wRi)

Class: Carbohydrate metabolism

Sub-pathway: succinate from succinyl-CoA (ligase route)
Step 1 of 1: Succinate--CoA ligase [ADP-forming] subunit beta, gene sucC (WRi_011880), UniProt C0R4N4, EC 6.2.1.5
  succinyl-CoA + ADP + phosphate => succinate + ATP + CoA [RHEA:17661]
  succinyl-CoA + GDP + phosphate => GTP + succinate + CoA [RHEA:22120]
  Cofactors: Mg(2+)
  Evidence for the pathway: by sequence model
